Contributions of HERG K+ current to repolarization of the human ventricular action potential (CellML model, repository CardiacModelling/ical-model-review)

Publication: PMID 17919688

This model is known to run in OpenCell and COR to reproduce the published results. Units have been checked. COR reports they are balanced and consistent while OpenCell is reporting some inconsistencies. OpenCell is currently having unit "issues" and we believe the units are correct in this CellML model.
ABSTRACT: Action potential repolarization in the mammalian heart is governed by interactions of a number of time- and voltage-dependent channel-mediated currents, as well as contributions from the Na+/Ca2+ exchanger and the Na+/K+ pump. Recent work has shown that one of the K+ currents (HERG) which contributes to repolarization in mammalian ventricle is a locus at which a number of point mutations can have significant functional consequences. In addition, the remarkable sensitivity of this K+ channel isoform to inhibition by a variety of pharmacological agents and clinical drugs has resulted in HERG being a major focus for Safety Pharmacology requirements. For these reasons we and others have attempted to define the functional role for HERG-mediated K+ currents in repolarization of the action potential in the human ventricle. Here, we describe and evaluate changes in the formulations for two K+ currents, IK1 and HERG (or IK,r), within the framework of ten Tusscher model of the human ventricular action potential. In this computational study, new mathematical formulations for the two nonlinear K+ conductances, IK1 and HERG, have been developed based upon experimental data obtained from electrophysiological studies of excised human ventricular tissue and/or myocytes. The resulting mathematical model provides much improved simulations of the relative sizes and time courses of the K+ currents which modulate repolarization. Our new formulation represents an important first step in defining the mechanism(s) of repolarization of the membrane action potential in the human ventricle. Our overall goal is to understand the genesis of the T-wave of the human electrocardiogram.
The complete original paper reference is cited below:
Contributions of HERG K+ current to repolarization of the human ventricular action potential, Martin Fink, Denis Noble, Laszlo Virag, Andras Varro, and Wayne R. Giles, 2008, Progress in Biophysics and Molecular Biology 96, (1-3), 357-376. PubMed ID: 17919688

Component Environment
  values: R = 8314.47 millijoule per mole kelvin, T = 310 kelvin, F = 96485.3 coulomb per mole, K_o = 5.4 millimolar, Ca_o = 2 millimolar, Na_o = 140 millimolar
Component cell
  values: V = -86.45 millivolt, Cm = 0.115 nanoF, Vol_c = 0.016404 nanolitre, stim_Period = 1000 millisecond
  i_Stim = {-12 if time - floor(time / stim_Period) * stim_Period >= 100 and time - floor(time / stim_Period) * stim_Period <= 103; otherwise 0}
  i_tot = i_K1 + i_to + i_Kr + i_Ks + i_CaL + i_NaK + i_Na + i_b_Na + i_NaCa + i_b_Ca + i_p_K + i_p_Ca + i_Stim
  d(V)/dtime = -i_tot
Component reversal_potentials
  values: P_kna = 0.03
  E_Na = R * T / F * ln(Na_o / Na_i)
  E_K = R * T / F * ln(K_o / K_i)
  E_Ks = R * T / F * ln((K_o + P_kna * Na_o) / (K_i + P_kna * Na_i))
  E_Ca = 0.5 * R * T / F * ln(Ca_o / Ca_i)
Component IK1
  values: g_K1_0 = 0.6821 microS per nanoF
  i_K1 = g_K1_0 * (T / 35 - 55 / 7) * sqrt(K_o / 5.4) * xK1_inf * (V - E_K)
Component iK1_rectification
  values: Mg_Buf = 0.0356 millimolar, SPM = 0.0014613 millimolar, fac = 1.0648, phi = 0.8838
  KiMg = 2.8 * exp((-(V - fac * E_K)) / 180)
  KbMg = 0.45 * exp((-(V - fac * E_K)) / 20)
  Kd1SPM = 0.0007 * exp((-(V - fac * E_K + 8 * Mg_Buf)) / 4.8)
  Kd2SPM = 0.04 * exp((-(V - fac * E_K)) / 9.1)
  temp = 1 + Mg_Buf / KbMg
  rec1 = temp * temp / (SPM / Kd1SPM + Mg_Buf / KiMg + temp * temp * temp)
  rec2 = 1 / (1 + SPM / Kd2SPM)
  xK1_inf = phi * rec1 + (1 - phi) * rec2
Component IKr
  values: g_Kr_0 = 0.024 microS per nanoF
  i_Kr = g_Kr_0 * (T / 35 - 55 / 7) * sqrt(K_o / 5.4) * Or4 * (V - E_K)
Component iKr_Markov
  values: Cr1 = 0.9786, Cr2 = 0.0031, Cr3 = 0.0029, Or4 = 0.014, Ir5 = 0.0014, T_Base = 310 kelvin
  alpha_xr1 = 1 * T / T_Base * exp(24.335 + T_Base / T * (0.0112 * V - 25.914))
  beta_xr1 = 1 * T / T_Base * exp(13.688 + T_Base / T * ((-0.0603) * V - 15.707))
  alpha_xr2 = 1 * T / T_Base * exp(22.746 + T_Base / T * (0 * V - 25.914))
  beta_xr2 = 1 * T / T_Base * exp(13.193 + T_Base / T * (0 * V - 15.707))
  alpha_xr3 = 1 * T / T_Base * exp(22.098 + T_Base / T * (0.0365 * V - 25.914))
  beta_xr3 = 1 * T / T_Base * exp(7.313 + T_Base / T * ((-0.0399) * V - 15.707))
  alpha_xr4 = 1 * T / T_Base * exp(30.016 + T_Base / T * (0.0223 * V - 30.888)) * (5.4 / K_o)^0.4
  beta_xr4 = 1 * T / T_Base * exp(30.061 + T_Base / T * ((-0.0312) * V - 33.243))
  d(Cr1)/dtime = beta_xr1 * Cr2 - alpha_xr1 * Cr1
  d(Cr2)/dtime = alpha_xr1 * Cr1 + beta_xr2 * Cr3 - (alpha_xr2 + beta_xr1) * Cr2
  d(Cr3)/dtime = alpha_xr2 * Cr2 + beta_xr3 * Or4 - (alpha_xr3 + beta_xr2) * Cr3
  d(Or4)/dtime = alpha_xr3 * Cr3 + beta_xr4 * Ir5 - (alpha_xr4 + beta_xr3) * Or4 - OtoB + BtoO
  d(Ir5)/dtime = alpha_xr4 * Or4 - beta_xr4 * Ir5
Component iKr_Markov_Sotalol_block
  values: Sotalol_mM = 0 millimolar, BCr1 = 0, BCr2 = 0, BCr3 = 0, BOr4 = 0, BIr5 = 0, kBinding = 0.005 per millimolar per millisecond, kDiss = 0.00125 per millisecond
  OtoB = O * Sotalol_mM * kBinding
  BtoO = BOr4 * kDiss
  d(BCr1)/dtime = beta_xr1 * BCr2 - alpha_xr1 * BCr1
  d(BCr2)/dtime = alpha_xr1 * BCr1 + beta_xr2 * BCr3 - (alpha_xr2 + beta_xr1) * BCr2
  d(BCr3)/dtime = alpha_xr2 * BCr2 + beta_xr3 * BOr4 - (alpha_xr3 + beta_xr2) * BCr3
  d(BOr4)/dtime = alpha_xr3 * BCr3 + beta_xr4 * BIr5 - (alpha_xr4 + beta_xr3) * BOr4 + OtoB - BtoO
  d(BIr5)/dtime = alpha_xr4 * BOr4 - beta_xr4 * BIr5
Component IKs
  values: g_Ks = 0.0392 microS per nanoF
  i_Ks = g_Ks * Xs^2 * (V - E_Ks)
Component iKs_Xs_gate
  values: Xs = 0.00303
  xs_inf = 1 / (1 + exp((-5 - V) / 14))
  alpha_xs = 1400 / sqrt(1 + exp((5 - V) / 6))
  beta_xs = 1 / (1 + exp((V - 35) / 15))
  tau_xs = 1 * alpha_xs * beta_xs + 80
  d(Xs)/dtime = (xs_inf - Xs) / tau_xs
Component Ito
  values: g_to = 0.2 microS per nanoF
  i_to = g_to * r * s * (V - E_K)
Component ito_s_gate
  values: s = 1
  s_inf = 1 / (1 + exp((V + 20) / 5))
  tau_s = 85 * exp((-(V + 45)^2) / 320) + 5 / (1 + exp((V - 20) / 5)) + 3
  d(s)/dtime = (s_inf - s) / tau_s
Component ito_r_gate
  values: r = 2.11e-08
  r_inf = 1 / (1 + exp((20 - V) / 6))
  tau_r = 9.5 * exp((-(V + 40)^2) / 1800) + 0.8
  d(r)/dtime = (r_inf - r) / tau_r
Component INa
  values: g_Na = 11 microS per nanoF, shift_INa_inact = 0 millivolt
  i_Na = g_Na * m^3 * h * j * (V - E_Na)
Component iNa_m_gate
  values: m = 0.00132
  m_inf = 1 / (1 + exp((-56.86 - V) / 9.03))^2
  alpha_m = 1 / (1 + exp((-60 - V) / 5))
  beta_m = 0.1 / (1 + exp((V + 35) / 5)) + 0.1 / (1 + exp((V - 50) / 200))
  tau_m = 1 * alpha_m * beta_m
  d(m)/dtime = (m_inf - m) / tau_m
Component iNa_h_gate
  values: h = 0.7768
  h_inf = 1 / (1 + exp((V + 71.55 - shift_INa_inact) / 7.43))^2
  alpha_h = {0.057 * exp((-(V + 80 - shift_INa_inact)) / 6.8) if V < -40 + shift_INa_inact; otherwise 0}
  beta_h = {2.7 * exp(0.079 * (V - shift_INa_inact)) + 310000 * exp(0.3485 * (V - shift_INa_inact)) if V < -40 + shift_INa_inact; otherwise 0.77 / (0.13 * (1 + exp((V + 10.66 - shift_INa_inact) / (-11.1))))}
  tau_h = 1 / (alpha_h + beta_h)
  d(h)/dtime = (h_inf - h) / tau_h
Component iNa_j_gate
  values: j = 0.7766
  j_inf = 1 / (1 + exp((V + 71.55 - shift_INa_inact) / 7.43))^2
  alpha_j = {((-25428) * exp(0.2444 * (V - shift_INa_inact)) - 6.948e-06 * exp((-0.04391) * (V - shift_INa_inact))) * (V + 37.78) / 1 / (1 + exp(0.311 * (V + 79.23 - shift_INa_inact))) if V < -40 + shift_INa_inact; otherwise 0}
  beta_j = {0.02424 * exp((-0.01052) * (V - shift_INa_inact)) / (1 + exp((-0.1378) * (V + 40.14 - shift_INa_inact))) if V < -40 + shift_INa_inact; otherwise 0.6 * exp(0.057 * (V - shift_INa_inact)) / (1 + exp((-0.1) * (V + 32 - shift_INa_inact)))}
  tau_j = 1 / (alpha_j + beta_j)
  d(j)/dtime = (j_inf - j) / tau_j
Component INab
  values: g_bna = 0.00029 microS per nanoF
  i_b_Na = g_bna * (V - E_Na)
Component ICaL
  values: g_CaL = 2e-05 litre per farad millisecond, z = 2
  open_prob = d * f * f2 * fCass
  driving_term_ghk = z^2 * (V - 15) * F^2 / (R * T) * (0.25 * Ca_ss * exp(2 * (V - 15) * F / (R * T)) - Ca_o) / (exp(2 * (V - 15) * F / (R * T)) - 1)
  i_CaL = g_CaL * open_prob * driving_term_ghk
Component iCaL_d_gate
  values: d = 5.06e-06, d_inf_shift = 5 millivolt
  d_inf = 1 / (1 + exp((d_inf_shift - V) / 7.5))
  alpha_d = 1.4 / (1 + exp((-35 - V) / 13)) + 0.25
  beta_d = 1.4 / (1 + exp((V + 5) / 5))
  gamma_d = 1 / (1 + exp((50 - V) / 20))
  tau_d = 1 * alpha_d * beta_d + gamma_d
  d(d)/dtime = (d_inf - d) / tau_d
Component iCaL_f_gate
  values: f = 0.9999
  f_inf = 1 / (1 + exp((V + 20) / 7))
  tau_f = (1102.5 * exp((-(V + 27)^2) / 225) + 200 / (1 + exp((13 - V) / 10)) + 180 / (1 + exp((V + 30) / 10)) + 20) / 4
  d(f)/dtime = (f_inf - f) / tau_f
Component iCaL_f2_gate
  values: f2 = 0.9995
  f2_inf = 0.75 / (1 + exp((V + 35) / 7)) + 0.25
  tau_f2 = (562 * exp((-(V + 27)^2) / 240) + 31 / (1 + exp((25 - V) / 10)) + 80 / (1 + exp((V + 30) / 10))) / 2
  d(f2)/dtime = (f2_inf - f2) / tau_f2
Component iCaL_fCass_gate
  values: fCass = 1
  fCass_inf = 0.4 / (1 + (Ca_ss / 0.05)^2) + 0.6
  tau_fCass = 80 / (1 + (Ca_ss / 0.05)^2) + 2
  d(fCass)/dtime = (fCass_inf - fCass) / tau_fCass
Component ICab
  values: g_bca = 0.0004736 microS per nanoF
  i_b_Ca = g_bca * (V - E_Ca)
Component IpCa
  values: g_pCa = 0.0619 nanoA per nanoF, K_pCa = 0.0005 millimolar
  i_p_Ca = g_pCa * Ca_i / (Ca_i + K_pCa)
Component IpK
  values: g_pK = 0.00973 microS per nanoF
  i_p_K = g_pK * (V - E_K) / (1 + exp((25 - V) / 5.98))
Component INaK
  values: P_NaK = 1.297 nanoA per nanoF, K_mk = 1 millimolar, K_mNa = 40 millimolar
  i_NaK = P_NaK * K_o / (K_o + K_mk) * Na_i / (Na_i + K_mNa) / (1 + 0.1245 * exp((-0.1) * V * F / (R * T)) + 0.0353 * exp((-V) * F / (R * T)))
Component INaCa
  values: K_NaCa = 200 nanoA per nanoF, K_sat = 0.1, alpha = 2.5, gamma = 0.35, Km_Ca = 1.38 millimolar, Km_Nai = 87.5 millimolar
  i_NaCa = K_NaCa * (exp(gamma * V * F / (R * T)) * Na_i^3 * Ca_o - exp((gamma - 1) * V * F / (R * T)) * Na_o^3 * Ca_i * alpha) / ((Km_Nai^3 + Na_o^3) * (Km_Ca + Ca_o) * (1 + K_sat * exp((gamma - 1) * V * F / (R * T))))
Component Ca
  values: Ca_i = 0.0001092 millimolar, Ca_SR = 2.7656 millimolar, Ca_ss = 0.0001893 millimolar, V_sr = 0.001094 nanolitre, V_ss = 5.468e-05 nanolitre
  d(Ca_i)/dtime = Ca_i_bufc * ((i_leak - i_up) * V_sr / Vol_c + i_xfer - (i_b_Ca + i_p_Ca - 2 * i_NaCa) * Cm / (2 * Vol_c * F))
  d(Ca_SR)/dtime = Ca_sr_bufsr * (i_up - (i_rel + i_leak))
  d(Ca_ss)/dtime = Ca_ss_bufss * ((-i_CaL) * Cm / (2 * V_ss * F) + i_rel * V_sr / V_ss - i_xfer * Vol_c / V_ss)
Component Ileak_Iup_Ixfer
  values: Vol_xfer = 0.0038 per millisecond, K_up = 0.00025 millimolar, Vol_leak = 0.00036 per millisecond, Vmax_up = 0.006375 millimolar per millisecond
  i_up = Vmax_up / (1 + K_up^2 / Ca_i^2)
  i_leak = Vol_leak * (Ca_SR - Ca_i)
  i_xfer = Vol_xfer * (Ca_ss - Ca_i)
Component Irel
  values: R_prime = 0.9864, k1_prime = 0.15 per millimolar2 per millisecond, k2_prime = 0.045 per millimolar per millisecond, EC = 1.5 millimolar, max_sr = 2.5, min_sr = 1, k3 = 0.06 per millisecond, k4 = 0.005 per millisecond, Vol_rel = 0.306 per millisecond
  kcasr = max_sr - (max_sr - min_sr) / (1 + (EC / Ca_SR)^2)
  k1 = k1_prime / kcasr
  k2 = k2_prime * kcasr
  O = k1 * Ca_ss^2 * R_prime / (k3 + k1 * Ca_ss^2)
  i_rel = Vol_rel * O * (Ca_SR - Ca_ss)
  d(R_prime)/dtime = (-k2) * Ca_ss * R_prime + k4 * (1 - R_prime)
Component Ca_buffer
  values: Buf_c = 0.2 millimolar, K_buf_c = 0.001 millimolar, Buf_sr = 10 millimolar, K_buf_sr = 0.3 millimolar, Buf_ss = 0.4 millimolar, K_buf_ss = 0.00025 millimolar
  Ca_i_bufc = 1 / (1 + Buf_c * K_buf_c / (Ca_i + K_buf_c)^2)
  Ca_sr_bufsr = 1 / (1 + Buf_sr * K_buf_sr / (Ca_SR + K_buf_sr)^2)
  Ca_ss_bufss = 1 / (1 + Buf_ss * K_buf_ss / (Ca_ss + K_buf_ss)^2)
Component Na
  values: Na_i = 7.94017 millimolar
  d(Na_i)/dtime = (-(i_Na + i_b_Na + 3 * i_NaK + 3 * i_NaCa)) * Cm / (Vol_c * F)
Component K
  values: K_i = 141.017 millimolar
  d(K_i)/dtime = (-(i_K1 + i_to + i_Kr + i_Ks + i_p_K + i_Stim - 2 * i_NaK)) / (Vol_c * F) * Cm